Organisms with evidence: Cinchona pubescens, Cinchona pitayensis, Cinchona officinalis, Cinchona mutisii, Cinchona macrocalyx, Cinchona calisaya, Cinchona
Source: PlantCyc 17.0

Steps:
1. 3-α(S)-strictosidine => corynantheal
   no enzyme is linked to this step in the database
2. corynantheal => quinidinone
   no enzyme is linked to this step in the database
3. quinidinone + NADPH + H+ <=> quinine + quinidine + NADP+ (EC 1.1.1)
   enzyme: cinchoninone-II NADPH oxidoreductase [Cinchona], gene not recorded. Note: An enzyme isoform isolated from suspension cultures of Cinchona calisaya was shown to catalyze the reduction of cinchoninone as well as its methoxylated derivative; quinidinone into quinidine and quinine. Isoenzyme II has broad specificity but with higher affinity to quinidinone.
4. corynantheal + an oxidized electron carrier => cinchoninone + a reduced two electron carrier
   no enzyme is linked to this step in the database
   follows step 1
5. cinchoninone + NADPH + H+ <=> cinchonidine + cinchonine + NADP+ (EC 1.1.1)
   enzyme: cinchoninone-II NADPH oxidoreductase [Cinchona], gene not recorded. Note: An enzyme isoform isolated from suspension cultures of Cinchona calisaya was shown to catalyze the reduction of cinchoninone as well as its methoxylated derivative; quinidinone into quinidine and quinine. Isoenzyme II has broad specificity but with higher affinity to quinidinone.
   enzyme: cinchoninone-I NADPH oxidoreductase [Cinchona], gene not recorded. Note: An enzyme was isolated from Cinchona calisaya suspension cultures. The enzyme was shown to catalyze the reduction of cinchoninone to an unequal mixture of cinchonidine and cinchonine. It is an cytosolic enzyme and requires NADPH for activity. Isoenzyme I specifically catalyzes cinchonine in the forward direction, and on cinchonidine and cinchonine in the reverse direction. Isoenzyme I is unable to act on quinidine substrate. This is one of the first commited enzyme in the steps of biosynthesis of Cinchona alkaloids.

The pathway described above is: cinchona alkaloids biosynthesis

Identifier: PWY-5848
Pathway class: Quinoline Alkaloid Biosynthesis

Summary:
Cinchona alkaloids are a group of 35 alkaloids occurring in the bark of Cinchona trees and includes pharmaceuticals quinine, quinidine and the methoxy derivatives cinchonidine and cinchonine are the most significant ones. quinine is a centuries old treatment for malaria used extensively worldwide. The main source continues to be bark of Cinchona trees. This alkaloid is easily obtained in crystallized form from the bark. Its nonavailability at crucial times in parts of the world that does grow this tree, prompted attempts to chemically synthesize quinine this lasted 150 years and its total synthesis was reported during the early 20th century and has been hailed as a landmark in chemistry. quinine exists in several forms and contains asymmetric carbon atoms connected to 4 different chemical groups allowing the overall structure to be arranged in 16 stereo isomeric forms, but only one of these is the active form of the drug. Studies have shown that the initial steps of biosynthesis of these compounds are derived from 3-α(S)-strictosidine and the occurrence of the intermediate corynantheal suggests that the methoxy-carbonyl group is lost in the early stages. Two isoenzymes that catalyze the steps leading to quinine, quinidine, cinchonine and cinchonidine have been isolated and characterized.
